chelerythrine biosynthesis

Organisms with evidence: Corydalis vaginans, Eschscholzia californica, Papaver somniferum, Sanguinaria canadensis
Source: PlantCyc 17.0

Identifier: PWY-7507
Pathway class: Isoquinoline and Benzylisoquinoline Alkaloid Biosynthesis
Expected taxonomic range: Ranunculales
References: PMID 18251710, 23385146, 16936897, 16964588, 18309269, 24248920, 20600683, 21094631, 23313486, 22421633, 1444440, 17080644, 20378534

Summary:
Chelerythrine belongs to the large and diverse group of benzylisoquinoline alkaloids (BIAs) for which about 2500 compound structures have been reported so far [PMID 18251710]. Many of them exhibit pharmacological activities which have been exploited in folk medicine for centuries. Modern science and technological progress have allowed the stepwise elucidation of structures, underlying pathways and pharmaceutical properties and opened up opportunities for biology platforms to produce the valuable BIAs in microbial systems (reviewed in [PMID 23385146]. Benzylisoquinoline alkaloids such as sanguinarine, chelerythrine, chelirubine and macarpine have been found mostly in four plant families, i.e. Papaveraceae, Ranunculaceae, Berberidaceae, and Menispermaceae [PMID 18251710] and there in dependence on the species in varying amounts in roots, aerial parts, capsules and seeds [PMID 20600683, 21094631, 23313486]. Chelerythrine has been shown to express a broad range of antimicrobial, immunomodulating and anticancer properties and especially holds promise as agent in immune therapies for certain carcinomas, for example prostate cancer [PMID 16936897, 16964588]. Benzophenanthridines including chelerythrine are induced upon biotic and abiotic stress as well as endogenous signals such as jasmonates [PMID 18309269, 24248920]. Due to the stress-inducible behavior and high cytotoxicity numerous BIAs play a key role in the protective system of plants and serve as phytoalexins in the defense against microbes and herbivore attacks. In order to protect their own living cells from the cytotoxic effects alkaloids are either compartmented within the cell or converted to less toxic compounds in biochemical reactions. The pathway sequence of chelerythrine biosynthesis is very similar to the last part of the biosynthesis of the related benzophenanthridine alkaloid sanguinarine (see sanguinarine and macarpine biosynthesis) and employs the same set of enzymes exhibiting dual activities. Starting from (S)-n-methylcanadine (see noscapine biosynthesis) the methylcanadine 14-monooxygenase catalyzes the formation of allocryptopine [PMID 23313486] which subsequently is hydroxylated by a Cytochrome P450 dependent 6-hydroxylase and spontaneously converted to its dihydro derivative, i.e. dihydrochelerythrine [PMID 22421633]. The last step in the formation of dihydrochelerythrine is catalyzed by a dihydrobenzophenanthridine oxidase [PMID 1444440]. The formed chelerythrine as well as sanguinarine are however excreted in the cell-wall to function as phytoalexins and to prevent self-poisoning of the producing cell. After reaching a certain threshold the benzophenanthridine alkaloids are re-imported in the cell and detoxified through the action of a sanguinarine/chelerythrine reductase [PMID 17080644, 20378534].

Steps:
1. dioxygen + (S)-reticuline => H+ + hydrogen peroxide + (S)-scoulerine (EC 1.21.3.3; RETICULINE-OXIDASE-RXN)
   enzyme: reticuline oxidase [Papaver somniferum], encoded by BBE1; evidence: PMID 8972604. Note: In Papaver somniferum (opium poppy) and related species, (S)-reticuline serves as a branch-point intermediate in the biosynthesis of numerous isoquinoline alkaloids. The berberine bridge enzyme (BBE) catalyzes the stereospecific conversion of the N-methyl moiety of (S)-reticuline into the berberine bridge carbon of (S)-scoulerine. The Papaver somniferum genome contains three copies of BBE genes. However, two of them contain frame shift mutations. The bbe1 gene appears to be the only one that is expressed in plants and cultured cells. The gene is expressed in roots and stems of mature plants and in seedlings within 3 d after germination. Rapid and transient BBE mRNA accumulation occurred after treatment with a fungal elicitor or with methyl jasmonate. Sequence analysis suggests that the enzyme binds an FAD cofactor at a histidine residue. The putative flavin-binding consensus sequence for a covalently flavinylated His is found near the N terminus.
   enzyme: berberine bridge enzyme [Eschscholzia californica], encoded by BBE; evidence: PMID 19570558, 1946465. Note: A berberine bridge enzyme has been purified from Eschscholzia californica, and the corresponding cDNA cloned. The enzyme is stereo-specific. Only (S)-reticuline, not (R)-reticuline, can be accepted as a substrate. The enzyme catalyzes the oxidation of stereospecific oxidation and carbon–carbon bond formation of (S)-reticuline to (S)-scoulerine. In addition the enzyme can further oxidize (S)-scoulerine to the deeply red protoberberine alkaloid dehydroscoulerine at a much lower rate of conversion,.
   enzyme: berberine bridge enzyme [Thalictrum flavum], encoded by BBE; evidence: PMID 15722473. Note: A cDNA clone was isolated from cell suspension cultures of Thalictrum flavum and recombinantly expressed and functionally characterized. The enzyme catalyzed the conversion of (S)-reticuline to S-scoulerine and a further oxidation to dehydroscoulerine.
   enzyme: (S)-reticuline:oxygen oxidoreductase [Berberis beaniana], gene not recorded (protein berberine bridge enzyme); inhibited by o-phenanthroline, diethyldithiocarbamate, berberine, jatrorrhizine, (S)-norreticuline, EDTA, (S)-scoulerine, (S)-coreximine; located in vacuole; evidence: PMID 12430014, 11722125, 1946465. Note: Immunocytological localization of berberine bridge enzyme (BBE) from different Berberis species, Papaver somniferum and E. californica indicates the enzyme is compartmented within distinct vesicles. The vesicles are most likely originated from ER and are finally fused with the central vacuole. Studies in opium poppy (Papaver somniferum) suggest that the enzyme is active only prior to its entry into the vacuole since the vacuolar pH is below the functional range for BBE. The cDNA of BBE was cloned from E. californica.
2. S-adenosyl-L-methionine + (S)-scoulerine => H+ + S-adenosyl-L-homocysteine + (S)-tetrahydrocolumbamine (EC 2.1.1.117; 2.1.1.117-RXN)
   enzyme: (S)-scoulerine 9-O-methyltransferase [Papaver somniferum], encoded by MT3, MT2; evidence: PMID 22535422. Note: cDNAs of three O-methyltransferases were isolated from Opium poppy and expressed in Escherichia coli. Fourteen benzylisoquinoline alkaloids were tested as potential substrates of the recombinant proteins in in vitro enzyme assays. Among the 14 substrate, SOMT1 reacted with (S)-scoulerine, (S)-tetrahydrocolumbamine, (S)-norreticuline and (S)-reticuline, with the highest activity toward (S)-scoulerine. SOMT2 and SOMT3 only reacted with (S)-scoulerine. SOMT1 had the highest catalytic efficiency towards (S)-scoulerine, whereas the catalytic efficiency of SOMT2 or SOMT3 was 50-fold lower than that of SOMT1. SOMT1 was also shown to sequentially methylate scoulerine to tetrahydrocolumbamine then to tetrahydropalmatine, whereas SOMT2 and SOMT3 only methylated scoulerine to tetrahydrocolumbamine. Knock-down mutants of the three methyltransferases were created by virus-induced gene silencing. Correlation of lower transcripts level with reduced noscapine contents was found in SOMT1 or SOMT2 mutants but not SOMT3, indicating the involvement of SOMT1 and SOMT2 in the noscapine pathway.
   enzyme: S-adenosyl-L-methionine: (S)-scoulerine-9-O-methyltransferase [Coptis japonica], encoded by SMT; inhibited by p-chloromercuribenzoate, berberine (uncompetitive), Ca2+, Mn2+, Cu2+, palmatine. Note: Coptis scoulerine-9-O-methyltransferase (SOMT) is sensitive to end product feedback inhibition. The enzyme is inhibited by berberine and palmatine, two alkaloids found in Coptis, whereas the effects were not reported on Berberis SOMT. The kinetic properties of SOMT from Coptis and Berberis are different which indicate that Coptis SOMT is more effective in the production of berberine. Coptis SOMT is probably a homotrimer or homotetramer. The native molecular mass is 120-140 kDa. The subunit is 41 kDa.
   enzyme: (S)-scoulerine 9-O-methyltransferase [Papaver somniferum], encoded by MT1; evidence: PMID 22653730, 22535422. Note: The MT1 gene from Papaver somniferum was expressed in yeast, and was shown to catalyze the conversion of (S)-scoulerine to S-tetrahydrocolumbamine at high efficiency. Thus the enzyme catalyzes the first committed step in noscapine biosynthesis. cDNAs of three O-methyltransferases were isolated from Opium poppy and expressed in Escherichia coli. Fourteen benzylisoquinoline alkaloids were tested as potential substrates of the recombinant proteins in in vitro enzyme assays. Among the 14 substrate, SOMT1 reacted with (S)-scoulerine, (S)-tetrahydrocolumbamine, (S)-norreticuline and (S)-reticuline, with the highest activity toward (S)-scoulerine. SOMT2 and SOMT3 only reacted with (S)-scoulerine. SOMT1 had the highest catalytic efficiency towards (S)-scoulerine, whereas the catalytic efficiency of SOMT2 or SOMT3 was 50-fold lower than that of SOMT1. SOMT1 was also shown to sequentially methylate scoulerine to tetrahydrocolumbamine then to tetrahydropalmatine, whereas SOMT2 and SOMT3 only methylated scoulerine to tetrahydrocolumbamine. Knock-down mutants of the three methyltransferases were created by virus-induced gene silencing. Correlation of lower transcripts level with reduced noscapine contents was found in SOMT1 or SOMT2 mutants but not SOMT3, indicating the involvement of SOMT1 and SOMT2 in the noscapine pathway.
   enzyme: (S)-scoulerine 9-O-methyltransferase [Eschscholzia californica], encoded by G3OMT; evidence: PMID 28922749, 19624470. Note: An analysis of the Eschscholzia californica genome identified 68 unique and uncharacterized sequences likely to encode O-methyltransferases. Quantitative real-time PCR identified those sequences whose expression correlated with high macarpine production. One of those sequences, named G3OMT, was identical to to a sequence already described in a previous study as encodijg an uncharacterized O-methyltransferase. The gene was cloned with a His6 tag and expressed in Escherichia coli, and the recombinant protein was purified. When incubated with (S)-reticuline, the recombinant enzyme showed dual O-methylation activity against the hydroxy groups at the 7 and 3' positions, and produced (S)-laudanine, (S)-laudanine and (S)-laudanosine. However, since these products are not produced by Eschscholzia californica, it is unlikely that (S)-reticuline is the physiological substrate of the enzyme. When incubated with (S)-scoulerine, the enzyme showed dual O-methylation activity against the hydroxy groups at the 9 and 2 positions, forming (S)-tetrahydrocolumbamine and (S)-tetrahydropalmatine, respectively. Further characterization showed that 9-O-methylation was preferred over 2-O-methylation for (S)-scoulerine. In addition, further metabolism of (S)-2-methylscoulerine was not demonstrated by downstream enzymes, and thus it was proposed that the physiological role of the enzyme is EC 2.1.1.117, (S)-scoulerine 9-O-methyltransferase. The enzyme did not require divalent cations for its activity, and was inhibited by Cu2+, Ni2+ and Zn2+.
   enzyme: S-adenosyl-L-methionine: (S)-scoulerine 9-O-methyltransferase [Berberis Wilsoniae], gene not recorded; inhibited by Cu2+, S-adenosyl-L-homocysteine
3. (S)-tetrahydrocolumbamine + dioxygen + a reduced [NADPH-hemoprotein reductase] => (S)-canadine + H2O + an oxidized [NADPH-hemoprotein reductase] (EC 1.14.19.68; 1.1.3.36-RXN)
   enzyme: canadine synthase [Coptis japonica], encoded by CYP719; inhibited by columbamine, (S)-scoulerine (competitive); evidence: PMID 12732624. Note: CYP719, a canadine synthase, belongs to a novel P450 family and is the first identified P450 that functions as a methylenedioxy bridge-forming enzyme. Methylenedioxy bridge formation, very difficult via organic chemistry, is commonly found in plant secondary metabolites.
   enzyme: canadine synthase [Papaver somniferum], encoded by CYP719A21; evidence: PMID 24316226, 22653730. Note: Differential transcriptom analysis of various Papaver somniferum chemotypes either high or low in noscapine and utilizing a known CYP719A1 homolog was used to identify a cDNA encoding for a (S)-canadine synthase (CYP719A21). The cDNA was expressed in yeast, partially purified and the heterologous enzyme characterized. It could be shown that CYP719A21 in vitro expressed a very high substrate specificity and only accepted S-tetrahydrocolumbamine, catalyzed the formation of its methylenedioxy bridge and yielded S-canadine in the process. The (S)-canadine synthase encoded by CYP719A21 was expressed in all organs investigated but highest in the stem which coincided with the accumulation of noscapine in those organs. The application of virus-induced gene silencing (VIGS) suppressed the transcript levels of CYP719A21 resulting in a severe decrease of noscapine in the opium poppy plant but did not affect the level of other major alkaloids. This technique had previously been used to identify the CYP719A21 and its potential involvement in the noscapine biosynthetic pathway.
   enzyme: (S)-canadine synthase [Argemone mexicana], encoded by CYP719A13; evidence: PMID 21094631. Note: Utilizing an EST dataset obtained from roots of Argemone mexicana and querying the dataset with CYP719A homologs, two cytochrome P450 enzymes (CYP719A13 and CYP719A14) were identified as potential enzymes involved in the biosynthesis of alkaloids in this plant. The cDNA of CYP719A13 was heterologously expressed in Spodoptera frugiperda Sf9 cells, partially purified and characterized with respect to its catalytic and physico-chemical properties. It could be demonstrated that CYP719A13 acts as a benzylisoquinoline synthase. In addition, the enzyme exhibited multiple enzyme activities towards the formation of the methylenedioxy bridges in (S)-cheilanthifoline, (S)-scoulerine and (S)-tetrahydrocolumbamine, yielding (S)-stylopine, (S)-nandinine and (S)-canadine, respectively. CYP719A13 was highly expressed in mature roots and slightly less in stems and leaves of Argemone mexicana. At least in that plant, CYP719A13 appears to be involved in the biosynthetic pathways of both sanguinarine and berberine.
4. S-adenosyl-L-methionine + (S)-canadine => (S)-cis-N-methylcanadine + S-adenosyl-L-homocysteine (EC 2.1.1.122; RXN-13806)
   enzyme: canadine N-methyltransferase [Papaver somniferum], encoded by TNMT; evidence: PMID 17389594. Note: The opium poppy TNMT gene is most abundantly expressed in roots. However the highest level of enzyme activity was detected in stem and leaf. Gene expression was not detected in control cell cultures but was rapidly induced within 2 h after elicitor treatment.
5. (S)-cis-N-methylcanadine + dioxygen + a reduced [NADPH-hemoprotein reductase] => allocryptopine + H2O + an oxidized [NADPH-hemoprotein reductase] + H+ (EC 1.14.14.97; 1.14.13.37-RXN)
   enzyme: (S)-N-methylcanadine 14-hydroxylase [Papaver somniferum], encoded by CYP82N4; evidence: PMID 23313486. Note: The cDNA encoding for a (S)-cis-N-methylstylopine 14-hydroxylase/(S)-N-methylcanadine 14-hydroxylase (CYP82N4) was identified in elictor-treated Papaver somniferum suspension cells which induced known sanguinarine biosynthetic genes at high transcript levels. The cDNA was recombinant expressed in yeast, partially purified and biochemically characterized. The Cytochrome P450 dependent hydroxylase was very specific and only accepted the protoberberine alkaloids (S)-n-methylcanadine and (S)-cis-N-methylstylopine out of 25 tested alkaloids yielding allocryptopine and protopine, respectively. The gene was highly expressed in roots and only marginally transcript levels were detected in the other organs investigated (stem, leaves, carpel).
   enzyme: (S)-N-methylcanadine 14-monooxygenase [Corydalis vaginans], gene not recorded; inhibited by metyrapone, ancymidol, cytochrome c, ketoconazole, prochloraz. Note: A (S)-cis-N-methyltetrahydroprotoberberine-14-hydroxylase was partially purified from the microsomal fractions of Corydalis vaginans cell cultures. The enzyme is a cytochrome P-450 monooxygenases requiring NADPH and molecular oxygen. NADH can only partially replace NADPH. The enzyme is stereo- and regio-specific. It only accepts (S)-cis-N-methylderivatives of canadine or stylopine. The corresponding (R)-cis/trans epimers are completely inactive. The enzyme activity was also detected in a number of cell cultures of Fumariaceae and Papaveraceae including Eschscholtzia californica.
6. allocryptopine + a reduced [NADPH-hemoprotein reductase] + dioxygen => 6-hydroxy-allocryptopine + an oxidized [NADPH-hemoprotein reductase] + H2O (EC 1.14.14; RXN-13828)
   enzyme: allocryptopine 6-hydroxylase [Eschscholzia californica], encoded by CYP82N2v2. Note: The enzyme activity of protopine-6-hydroxylase was detected in the microsomal fraction of Eschscholtzia californica cell cultures. The enzyme is a cytochrome P-450 monooxygenases requiring NADPH and molecular oxygen. NADH cannot replace NADPH.
7. 6-hydroxy-allocryptopine => dihydrochelerythrine + H2O (RXN-15541; spontaneous)
8. dihydrochelerythrine + dioxygen + H+ => chelerythrine + hydrogen peroxide (EC 1.5.3.12; RXN-15542)
   enzyme: dihydrobenzophenanthridine oxidase [Sanguinaria canadensis], gene not recorded; inhibited by 2-sulfanylethan-1-ol, diethyldithiocarbamate. Note: A dihydrobenzophenanthridine oxidase was partially purified from Sanguinaria canadensis cell cultures. The Copper-chelating agent DIECA inhibited the enzyme activity, which suggests the enzyme is copper-containing. The substrate specificity of this enzyme is somewhat different from that of the dihydrobenzophenanthridine oxidase of Eschscholtzia californica. Dihydrochelerythrine, not a substrate of the E. californica enzyme, is accepted.
   follows step 9
9. chelerythrine + NAD(P)H => dihydrochelerythrine + NAD(P)+ (EC 1.3.1.107; RXN-15543)
   enzyme: chelerythrine reductase [Coptis japonica], encoded by SARED1; evidence: PMID 17080644. Note: Sanguinarine reductase purified from Eschscholzia californica is a soluble enzyme. It catalyzes an irreversible reduction of sanguinarine to dihydrosanguinarine. Both NADPH and NADH can be used as a hydrogen donor, although the maximum conversion rate of sanguinarine was achieved with NADPH. Phytoalexins sanguinarine and other benzophenanthridines are not accumulated in vacuoles, but are instead directed to the cell surface and extracellular space. It imposes a potential danger to the producing and surrounding plant cells. Sanguinarine is the most cytotoxic compound among the benzophenanthridines. The current view is that sanguinarine, after excretion, is rapidly reabsorbed by the cell and immediately reduced to dihydrosanguinarine. Conversion of sanguinarine to dihydrosanguinarine which then undergoes further biosynthetic routes to higher substituted benzophenanthridines, chekirubine and macarpine, presents a cellular mechanism of self-protection.

Genes (14): BBE1, BBE, MT3, MT2, SMT, MT1, G3OMT, CYP719, CYP719A21, CYP719A13, TNMT, CYP82N4, CYP82N2v2, SARED1
